Acetyl-CoA biosynthesis in Brachyspira hyodysenteriae (strain ATCC 49526 / WA1)

Class: Metabolic intermediate biosynthesis

Sub-pathway: acetyl-CoA from acetate
Step 1 of 2: Acetate kinase, gene ackA (BHWA1_00180), UniProt C0QWN8, EC 2.7.2.1
  acetate + ATP = acetyl phosphate + ADP [RHEA:11352]
  Cofactors: Mg(2+), Mn(2+)
  Location: Cytoplasm
  Function: Catalyzes the formation of acetyl phosphate from acetate and ATP. Can also catalyze the reverse reaction.
  Evidence for the pathway: by sequence model
